L2HGDH produces 2-oxoglutatate, a substrate of EGLN1, thereby promoting degradation of HIF1A (Human).
Organism: Homo sapiens
Type: Gene Ontology causal activity model

Steps, upstream to downstream:
1. (S)-2-hydroxyglutarate dehydrogenase activity, enabled by L2HGDH [sequence similarity: GO_REF:0000024]
   (S)-2-hydroxyglutarate(2-) => 2-oxoglutarate(2-) [GO_REF:0000024]
   occurs in: mitochondrion [PMID 16005139]
   part of: 2-oxoglutarate metabolic process (part of negative regulation of hypoxia-inducible factor-1alpha signaling pathway) [GO_REF:0000024]

2. hypoxia-inducible factor-proline dioxygenase activity, enabled by EGLN1 [direct assay, experimental: PMID 11598268, PMID 25129147]
   input: 2-oxoglutarate(2-) [PMID 11598268, PMID 25129147]; HIF1A [PMID 11595184]
   part of: negative regulation of hypoxia-inducible factor-1alpha signaling pathway [PMID 16956324]
   indirectly negatively regulates (-) step 3 (HIF1A DNA-binding transcription factor activity, RNA polymerase II-specific) [direct assay, experimental: PMID 11598268, PMID 25129147]

3. DNA-binding transcription factor activity, RNA polymerase II-specific, enabled by HIF1A [direct assay: PMID 22100406]
   input: COXFA4L2 [PMID 22100406]
   occurs in: nucleus [PMID 24048733]
   part of: cellular response to hypoxia [PMID 22100406]

Gene products: COXFA4L2, EGLN1, HIF1A, L2HGDH